The SDF-1/QUDCS/OD hydrogel system and its dual therapeutic mechanisms in P
Engineering multifunctional chitosan-based hydrogels for integrated antimicrobial therapy and endogenous stem cell-driven tissue repair in infectious keratitis. Wen Geng, et al. Bioact Mater. 2026 Aug;62(NA). PMC13261646, F1

Schematic illustration of the SDF-1/QUDCS/OD hydrogel system and its dual therapeutic mechanisms in P. aeruginosa keratitis. The hydrogel forms via Schiff base reaction between quaternized ultra-highly deacetylated chitosan (QUDCS) and oxidized dextran (OD), encapsulating stromal cell-derived factor-1(SDF-1). Upon application, the hydrogel provides mechanical support to prevent corneal perforation while exerting antibacterial effects through electrostatic disruption of bacterial membranes and biofilm penetration. Concurrently, sustained SDF-1 release establishes chemotactic gradients that recruit limbal epithelial stem cells (LESCs) and limbal niche cells (LNCs) from the peripheral cornea, promoting tissue regeneration through activation of the Wnt/β-catenin signaling pathway
